Methionine Metabolism in Escherichia coli DH1
Subsystem of iECDH1ME8569_1439, a genome-scale metabolic model of Escherichia coli DH1. It holds 16 reactions and 15 genes.
The model file names no subsystems; reactions are grouped by the subsystem or pathway that their identifiers have in BiGG, VMH, KEGG or MetaCyc, so a group may be only a fragment of its pathway.

1. Homoserine O-succinyltransferase, EC 2.3.1.46
   L-Homoserine + Succinyl-CoA → CoA + O-Succinyl-L-homoserine  (cytosol)
   Genes: metA [ECDH1ME8569_3869]

2. O-succinylhomoserine lyase (L-cysteine), EC 2.5.1.48
   L-Cysteine + O-Succinyl-L-homoserine → L-Cystathionine + H+ + Succinate  (cytosol)
   Genes: metB [ECDH1ME8569_3808]

3. Cystathionine b-lyase, EC 4.4.1.8
   L-Cystathionine + H2O → L-Homocysteine + Ammonium + Pyruvate  (cytosol)
   Genes: malY [ECDH1ME8569_1565] or metC [ECDH1ME8569_2906]

4. Homocysteine S-methyltransferase, EC 2.1.1.10
   S-Adenosyl-L-methionine + L-Homocysteine → S-Adenosyl-L-homocysteine + H+ + L-Methionine  (cytosol)
   Genes: mmuM [ECDH1ME8569_0249]

5. S-adenosylhomocysteine nucleosidase, EC 3.2.2.9
   S-Adenosyl-L-homocysteine + H2O → Adenine + S-Ribosyl-L-homocysteine  (cytosol)
   Genes: mtn [ECDH1ME8569_0153]

6. S-ribosylhomocysteine cleavage enzyme, EC 4.4.1.21
   S-Ribosyl-L-homocysteine → 4,5-dihydroxy-2,3-pentanedione + L-Homocysteine  (cytosol)
   Genes: ECDH1ME8569_o0050

7. 4,5-dihydroxy-2,3-pentanedione cyclization (spontaneous)
   4,5-dihydroxy-2,3-pentanedione → (2R,4S)-2-methyl-2,4-dihydroxydihydrofuran-3-one  (cytosol)
   Genes: none (spontaneous)

8. (2R,4S)-2-methyl-2,3,3,4-tetrahydroxytetrahydrofuran synthesis (spontaneous)
   H2O + (2R,4S)-2-methyl-2,4-dihydroxydihydrofuran-3-one → (2R,4S)-2-methyl-2,3,3,4-tetrahydroxytetrahydrofuran  (cytosol)
   Genes: none (spontaneous)

9. 4,5-dihydroxy-2,3-pentanedione cyclization (spontaneous)
   4,5-dihydroxy-2,3-pentanedione → H2O + 4-hydroxy-5-methyl-3(2H)-furanone  (cytosol)
   Genes: none (spontaneous)

10. Homocysteine Methyltransferase, EC 2.1.1.10
   L-Homocysteine + S-Methyl-L-methionine → H+ + 2 L-Methionine  (cytosol)
   Genes: mmuM [ECDH1ME8569_0249]

11. Methionine adenosyltransferase, EC 2.5.1.6
   ATP + H2O + L-Methionine → S-Adenosyl-L-methionine + Phosphate + Diphosphate  (cytosol)
   Genes: metK [ECDH1ME8569_2842]

12. Methionine oxidation (spontaneous)
   Hydrogen peroxide + L-Methionine → H2O + L-Methionine Sulfoxide  (cytosol)
   Genes: none (spontaneous)

13. L-methionine-S-oxide reductase, EC 1.8.4.14, 1.8.4.13
   L-Methionine Sulfoxide + Reduced thioredoxin → H2O + L-Methionine + Oxidized thioredoxin  (cytosol)
   Genes: (msrA [ECDH1ME8569_4076] and trxC [ECDH1ME8569_2509]) or (msrA [ECDH1ME8569_4076] and trxA [ECDH1ME8569_3662]) or (bisC [ECDH1ME8569_3430] and trxC [ECDH1ME8569_2509]) or (bisC [ECDH1ME8569_3430] and trxA [ECDH1ME8569_3662])

14. Methionine oxidation 2 (spontaneous)
   Hydrogen peroxide + L-Methionine → H2O + L-methionine-R-sulfoxide  (cytosol)
   Genes: none (spontaneous)

15. L-methionine-R-sulfoxide reductase, EC 1.8.4.14
   L-methionine-R-sulfoxide + Reduced thioredoxin → H2O + L-Methionine + Oxidized thioredoxin  (cytosol)
   Genes: (yeaA [ECDH1ME8569_1722] and trxC [ECDH1ME8569_2509]) or (yeaA [ECDH1ME8569_1722] and trxA [ECDH1ME8569_3662])

16. Methionine synthase, EC 2.1.1.13
   5-Methyltetrahydrofolate + L-Homocysteine → H+ + L-Methionine + 5,6,7,8-Tetrahydrofolate  (cytosol)
   Genes: metH [ECDH1ME8569_3875] or metE [ECDH1ME8569_3708]

Genes: malY, metC, mtn, mmuM, metA, metK, metH, metE, msrA, trxC, trxA, bisC, yeaA, ECDH1ME8569_o0050, metB